Organism: Blochmanniella floridana

Sub-pathway: lipid IV(A) from (3R)-3-hydroxytetradecanoyl-[acyl-carrier-protein] and UDP-N-acetyl-alpha-D-glucosamine
Step 1 of 6: Acyl-[acyl-carrier-protein]--UDP-N-acetylglucosamine O-acyltransferase, gene lpxA (Bfl283), UniProt Q7VRD4, EC 2.3.1.129
  a (3R)-hydroxyacyl-[ACP] + UDP-N-acetyl-alpha-D-glucosamine = a UDP-3-O-[(3R)-3-hydroxyacyl]-N-acetyl-alpha-D-glucosamine + holo-[ACP] [RHEA:67812]
  Location: Cytoplasm
  Function: Involved in the biosynthesis of lipid A, a phosphorylated glycolipid that anchors the lipopolysaccharide to the outer membrane of the cell.
  Evidence for the pathway: by sequence model
Step 2 of 6: UDP-3-O-acyl-N-acetylglucosamine deacetylase, gene lpxC (Bfl147), UniProt Q7VQI3, EC 3.5.1.108
  a UDP-3-O-[(3R)-3-hydroxyacyl]-N-acetyl-alpha-D-glucosamine + H2O = a UDP-3-O-[(3R)-3-hydroxyacyl]-alpha-D-glucosamine + acetate [RHEA:67816]
  Cofactors: Zn(2+)
  Function: Catalyzes the hydrolysis of UDP-3-O-myristoyl-N-acetylglucosamine to form UDP-3-O-myristoylglucosamine and acetate, the committed step in lipid A biosynthesis.
  Evidence for the pathway: by sequence model
Step 3 of 6: UDP-3-O-(3-hydroxymyristoyl)glucosamine N-acyltransferase, gene lpxD (Bfl281), UniProt Q7VRD6, EC 2.3.1.191
  a UDP-3-O-[(3R)-3-hydroxyacyl]-alpha-D-glucosamine + a (3R)-hydroxyacyl-[ACP] = a UDP-2-N,3-O-bis[(3R)-3-hydroxyacyl]-alpha-D-glucosamine + holo-[ACP] + H(+) [RHEA:53836]
  UDP-3-O-[(3R)-3-hydroxytetradecanoyl]-alpha-D-glucosamine + (3R)-hydroxytetradecanoyl-[ACP] = UDP-2-N,3-O-bis[(3R)-3-hydroxytetradecanoyl]-alpha-D-glucosamine + holo-[ACP] + H(+) [RHEA:17817]
  Evidence for the pathway: by sequence model
Step 4 of 6: UDP-2,3-diacylglucosamine hydrolase, gene lpxH (Bfl303), UniProt Q7VRB5, EC 3.6.1.54
  UDP-2-N,3-O-bis[(3R)-3-hydroxytetradecanoyl]-alpha-D-glucosamine + H2O = 2-N,3-O-bis[(3R)-3-hydroxytetradecanoyl]-alpha-D-glucosaminyl 1-phosphate + UMP + 2 H(+) [RHEA:25213]
  Cofactors: Mn(2+)
  Location: Cell inner membrane; Peripheral membrane protein; Cytoplasmic side
  Function: Hydrolyzes the pyrophosphate bond of UDP-2,3-diacylglucosamine to yield 2,3-diacylglucosamine 1-phosphate (lipid X) and UMP by catalyzing the attack of water at the alpha-P atom. Involved in the biosynthesis of lipid A, a phosphorylated glycolipid that anchors the lipopolysaccharide to the outer membrane of the cell.
  Evidence for the pathway: by sequence model
Step 5 of 6: Lipid-A-disaccharide synthase, gene lpxB (Bfl284), UniProt Q7VRD3, EC 2.4.1.182
  2-N,3-O-bis[(3R)-3-hydroxytetradecanoyl]-alpha-D-glucosaminyl 1-phosphate + UDP-2-N,3-O-bis[(3R)-3-hydroxytetradecanoyl]-alpha-D-glucosamine = lipid A disaccharide (E. coli) + UDP + H(+) [RHEA:22668]
  a lipid X + a UDP-2-N,3-O-bis[(3R)-3-hydroxyacyl]-alpha-D-glucosamine = a lipid A disaccharide + UDP + H(+) [RHEA:67828]
  Evidence for the pathway: by sequence model
Step 6 of 6: Tetraacyldisaccharide 4'-kinase, gene lpxK (Bfl378), UniProt Q7VR45, EC 2.7.1.130
  a lipid A disaccharide + ATP = a lipid IVA + ADP + H(+) [RHEA:67840]
  Function: Transfers the gamma-phosphate of ATP to the 4'-position of a tetraacyldisaccharide 1-phosphate intermediate (termed DS-1-P) to form tetraacyldisaccharide 1,4'-bis-phosphate (lipid IVA).
  Evidence for the pathway: by sequence model

Pathway: lipid IV(A) biosynthesis (glycolipid biosynthesis) in Blochmanniella floridana.
